3-hydroxy-C16-CoA (cpd16770) in ModelSEED biochemistry

Formed in:
- H2O + trans-2-C16-CoA <=> 3-hydroxy-C16-CoA (rxn12958)
- NADPH + H+ + 3-keto-C16-CoA <=> NADP + 3-hydroxy-C16-CoA (rxn13000)
Consumed in:
- NAD + 3-hydroxy-C16-CoA <=> NADH + H+ + 3-keto-C16-CoA (rxn12966)
- 3-hydroxy-C16-CoA <=> trans-2-C16-CoA (rxn13164)